Organism: Vibrionales
Source: RegPrecise 3
Regulator type: Transcription factor
Regulation mode: repressor
Genomes: Vibrio vulnificus CMCP6 (5 genes); Vibrio parahaemolyticus RIMD 2210633 (4 genes); Vibrio cholerae O1 biovar eltor str. N16961 (5 genes); Vibrio angustum S14 (3 genes); Vibrio salmonicida LFI1238 (5 genes); Vibrio shilonii AK1 (2 genes); Vibrio splendidus LGP32 (6 genes); Vibrio harveyi ATCC BAA-1116 (5 genes)
Most common sites: ACATGTTACCGATAACATGA, TCATGTTATCGGTAACATGT, TAATGTTACAAGTAACATTA, TTACGTTACCGGTAACATGT, ACATGTTACCGGTAACGTAA, ACATGTTACCGGTAACTGAA

Regulated gene orthologs, most conserved first:
- gntK (Thermoresistant gluconokinase (EC 2.7.1.12)): 7 of 8 genomes (VV1_1100, VP0063, VC0287, VAS14_06898, VSAL_II0666, VSAK1_19439, VIBHAR_00513)
- edd (6-phosphogluconate dehydratase (EC 4.2.1.12)): 7 of 8 genomes (VV1_1099, VP0062, VC0288, VAS14_06903, VSAL_II0667, VSAK1_19444, VIBHAR_00512)
- gntU (Low-affinity gluconate transporter): 6 of 8 genomes (VV1_1101, VP0064, VC0286, VAS14_06893, VSAL_II0665, VIBHAR_00514)
- gntR (Gluconate utilization transcriptional regulator GntR, LacI family): 5 of 8 genomes (VV1_1098, VC0289, VSAL_II0668, VS_II0411, VIBHAR_00507)
- eda (2-keto-3-deoxygluconate 6-phosphate aldolase (EC 4.1.2.14)): 5 of 8 genomes (VV1_1102, VP0065, VC0285, VSAL_II0664, VIBHAR_00515)
- gntX (Predicted gluconate TRAP family transporter, DctP subunit): 1 of 8 genomes (VS_II0405)
- gntY (Predicted gluconate TRAP family transporter, DctQ subunit): 1 of 8 genomes (VS_II0406)
- gntZ (Predicted gluconate TRAP family transporter, DctM subunit): 1 of 8 genomes (VS_II0407)
- gntK2 (Thermoresistant gluconokinase (EC 2.7.1.12)): 1 of 8 genomes (VS_II0408)
- gnd (6-phosphogluconate dehydrogenase, decarboxylating (EC 1.1.1.44)): 1 of 8 genomes (VS_II0409)

Regulog: GntR - Vibrionales
Biological process: Gluconate utilization
Effector: Gluconate
Regulator family: LacI
